L-threonine biosynthesis in Corynebacterium efficiens (strain DSM 44549 / YS-314 / AJ 12310 / JCM 11189 / NBRC 100395)

Class: Amino-acid biosynthesis

Sub-pathway: L-threonine from L-aspartate
Step 1 of 5: Aspartokinase, gene lysC (CE0220), UniProt Q8RQN1, EC 2.7.2.4
  L-aspartate + ATP = 4-phospho-L-aspartate + ADP [RHEA:23776]
  Function: Catalyzes the phosphorylation of the beta-carboxyl group of aspartic acid with ATP to yield 4-phospho-L-aspartate, which is involved in the branched biosynthetic pathway leading to the biosynthesis of amino acids lysine, threonine, isoleucine and methionine.
Step 4 of 5: Homoserine kinase, gene thrB (CE1290), UniProt Q8FQ44, EC 2.7.1.39
  L-homoserine + ATP = O-phospho-L-homoserine + ADP + H(+) [RHEA:13985]
  Location: Cytoplasm
  Evidence for the pathway: by sequence model
